# Lumiracoxib Predicted Metabolism Pathway (SMP0174658)

Organism: Homo sapiens
Category: Metabolic

## Summary
Metabolites of sildenafil are predicted with biotransformer.

## Proteins
Cytochrome P450 3A4 (CYP3A4, P08684)

## Compounds and other labels in the diagram
Liver; Lumiracoxib

## References
PMID 35536252, PMID 11181494, PMID 3460094, PMID 3267210